trans-lycopene biosynthesis II (oxygenic phototrophs and green sulfur bacteria)

Source: MetaCyc pathway diagram

Processes:
1. 2 GGPP => diphosphate + prephytoene diphosphate
   catalysed by: CrtB; phytoene synthase; chloroplastic phytoene synthase [thylakoid membrane]; GRMZM2G300348
2. prephytoene diphosphate => diphosphate + 15-cis-phytoene
   catalysed by: chloroplastic phytoene synthase [thylakoid membrane]; CrtB; GRMZM2G300348; phytoene synthase
3. a plastoquinone + 15-cis-phytoene => a plastoquinol + 15,9'-di-cis-phytofluene
   catalysed by: CrtP
4. 15,9'-di-cis-phytofluene + a plastoquinone => 9,15,9'-tri-cis-ζ-carotene + a plastoquinol
   catalysed by: CrtP
5. 9,15,9'-tri-cis-ζ-carotene => 9,9'-di-cis-ζ-carotene
   catalysed by: 15-cis-ζ-carotene isomerase; ζ-carotene isomerase [chloroplast stroma]; NnrU [membrane]
6. an electron-transfer quinone + 9,9'-di-cis-ζ-carotene => an electron-transfer quinol + 7,9,9'-cis-neurosporene
   catalysed by: ζ-carotene desaturase
7. 7,9,9'-cis-neurosporene + an electron-transfer quinone => prolycopene + an electron-transfer quinol
   catalysed by: ζ-carotene desaturase
8. prolycopene => all-trans-lycopene
   catalysed by: carotenoid isomerase (needs or is activated by succinate, NADH, NADPH); prolycopene isomerase; CrtH; carotenoid isomerase

Identifier: PWY-6475
